MNXR194409: reaction in the MetaNetX namespace

Reaction: chrodrimanin H + 2-oxoglutarate + O2 = chrodrimanin E + CO2 + succinate + H2O
Mass and charge balanced.
Compounds:
- chrodrimanin H (MNXM1119467; chebi:156416), C25H32O6, charge 0, SMILES C[C@@H]1CC2=C3C[C@H]4[C@@]5(C)CCC(=O)C(C)(C)[C@@H]5C[C@H](O)[C@]4(C)OC3=CC(O)=C2C(=O)O1
- 2-oxoglutarate (MNXM1368744; chebi:16810), C5H4O5, charge -2, SMILES O=C([O-])CCC(=O)C(=O)[O-]
- O2 (MNXM735438; chebi:15379), O2, charge 0, SMILES O=O
- chrodrimanin E (MNXM1119468; chebi:156417), C25H30O6, charge 0, SMILES C[C@@H]1CC2=C3C[C@H]4[C@@]5(C)C=CC(=O)C(C)(C)[C@@H]5C[C@H](O)[C@]4(C)OC3=CC(O)=C2C(=O)O1
- CO2 (MNXM13; chebi:16526), CO2, charge 0, SMILES O=C=O
- succinate (MNXM25; chebi:30031), C4H4O4, charge -2, SMILES O=C([O-])CCC(=O)[O-]
- H2O (WATER; mnx:WATER), H2O, charge 0, SMILES [H]O[H]

The same reaction in each source database:
- Rhea 65316: chrodrimanin H + 2-oxoglutarate + O2 = chrodrimanin E + succinate + CO2 + H2O
